A lipid-related gene of Mus musculus (LIPID MAPS Proteome Database).

GO function: DNA binding (IDA); ligand-activated sequence-specific DNA binding RNA polymerase II transcription factor activity (IEA); sequence-specific DNA binding (IDA); steroid hormone receptor activity (IEA)
GO process: anterior/posterior pattern specification (IMP); blood vessel morphogenesis (IMP); fertilization (IMP); forebrain development (IDA); in utero embryonic development (IMP); limb development (IMP); maternal placenta development (IMP); negative regulation of transcription from RNA polymerase II promoter (IDA); neuron migration (IDA); placenta blood vessel development (IMP); radial pattern formation (IMP); regulation of transcription from RNA polymerase II promoter (IDA); skeletal muscle tissue development (IMP); trophoblast giant cell differentiation (IMP)
GO component: nucleus (IDA)
Domains: Nuclear hormone receptor, ligand-binding; Nuclear hormone receptor, ligand-binding, core; Steroid hormone receptor; Transcription factor COUP

Name of this entry: Nr2f2, nuclear receptor subfamily 2, group F, member 2 (Mus musculus).